lncRNA-miRNA regulation mechanism diagram based on the AGE-RACE signaling pathway
Research Status of Differentially Expressed Noncoding RNAs in Type 2 Diabetes Patients. Rou Shi, et al. Biomed Res Int. 2020;2020:3816056. PMC7683115, F7

Possible Homo sapiens genes, matched automatically to the figure's text: MEG3, MIAT, TGFBI, AGT, STAT3, PIM1, JAK2, GAS5, LINC02404
Possible Mus musculus genes, matched automatically to the figure's text: Meg3, Miat, Mir206, Tgfbi, Tgfbr2, Agt, Stat3, Pim1, Jak2, Gas5
